D18Ertd653e: innate immunity interactions
Curated in InnateDB. Organism: Mus musculus.

- D18Ertd653e interacts with Tal1 (physical association; D18Ertd653e dna). chromatin immunoprecipitation assay, hematopoietic progenitor cell, hematopoietic cell line, PMID 19346495